Reaction: ATP (MNXM3) + 6-hydroxymethyl dihydropterin (MNXM728663) = (7,8-dihydropterin-6-yl)methyl diphosphate (MNXM727068) + AMP (MNXM728294)
Not balanced or not checked.

The same reaction in each source database:
- ModelSEED: ATP + 6-hydroxymethyl dihydropterin = AMP + 2 H+ + 2-Amino-4-hydroxy-6-hydroxymethyl-7-8-dihydropteridinediphosphate

Names: 6-hydroxymethyl-dihydropterin pyrophosphokinase; HPPK2

Source identifiers: ModelSEED rxn30033
MetaNetX MNXR179120
